dnah7 (ZFIN:ZDB-GENE-070912-282)
GO-CAM causal activity model. Organism: Danio rerio.

Annotated activities:
- dnah7 acts causally upstream of or within determination of liver left/right asymmetry [mutant phenotype: PMID 24930722]
- dnah7 acts causally upstream of or within determination of left/right symmetry [mutant phenotype: PMID 24930722]